Relations of Homo sapiens SHISA8 in Comparative Toxicogenomics Database, through Pathway Commons

SHISA8 is affected by (-)-demecolcine [PMID 23649840]; Vincristine [PMID 23649840]; methyl methanesulfonate [PMID 23649840]; triclosan [PMID 30510588].